MNXR95661: 2 oxoglutarate nuclear transport via proton symport

Reaction: PMF [side 1] + 2-oxoglutarate [side 1] = PMF [side 2] + 2-oxoglutarate [side 2]
Mass and charge balanced. Transport between compartments.
Compounds:
- PMF (MNXM01; mnx:PMF), H, charge 1, SMILES [H+]
- 2-oxoglutarate (MNXM1368744; chebi:16810), C5H4O5, charge -2, SMILES O=C([O-])CCC(=O)C(=O)[O-]
EC numbers: 2.A.1.6.-

The same reaction in each source database:
- BiGG AKGt2n (2 oxoglutarate nuclear transport via proton symport): 2-Oxoglutarate [nucleus] + H+ [nucleus] = 2-Oxoglutarate [cytosol] + H+ [cytosol]
- BiGG AKGt2r (2 oxoglutarate reversible transport via symport): 2-Oxoglutarate [cytosol] + H+ [cytosol] = 2-Oxoglutarate [extracellular] + H+ [extracellular]
- BiGG AKGt2rpp (2-oxoglutarate reversible transport via symport (periplasm)): 2-Oxoglutarate [cytosol] + H+ [cytosol] = 2-Oxoglutarate [periplasm] + H+ [periplasm]
- MetaCyc TRANS-RXN-23 (2-oxoglutarate:proton symport): H+ [outside] + 2-oxoglutarate [outside] <=> H+ [inside] + 2-oxoglutarate [inside]
- Rhea 29011: 2-oxoglutarate(in) + H(+)(in) = 2-oxoglutarate(out) + H(+)(out)
- ModelSEED rxn05493 (Transport of a-ketoglutarate, extracellular; 2-oxoglutarate reversible transport via symport; 2-oxoglutarate transport in via proton symport; 2-oxoglutarate transport via proton symport; 2-oxoglutarate:proton symport; 2-oxoglutaratereversibletransportviasymport; TRANS-RXN-23.cp; Transport of a-ketoglutarate; U213): 2-Oxoglutarate [outside] + H+ [outside] = 2-Oxoglutarate [inside] + H+ [inside]
- ModelSEED rxn08095 (TRANS-RXN-23.cp; 2-oxoglutarate reversible transport via symport; 2-oxoglutarate transport in via proton symport; 2-oxoglutarate transport via proton symport; 2-oxoglutarate:proton symport; 2-oxoglutaratereversibletransportviasymport; Transport of a-ketoglutarate): 2-Oxoglutarate [outside] + H+ [outside] = 2-Oxoglutarate [inside] + H+ [inside]
- ModelSEED rxn09827 (2-oxoglutarate nuclear transport via proton symport; 2-oxoglutarate reversible transport via symport; 2-oxoglutarate transport in via proton symport; 2-oxoglutarate transport via proton symport; 2-oxoglutarate:proton symport; 2-oxoglutaratereversibletransportviasymport; AKGt2n; TRANS-RXN-23.cp; Transport of a-ketoglutarate): 2-Oxoglutarate [inside] + H+ [inside] = 2-Oxoglutarate [outside] + H+ [outside]
- VMH AKGt2: h [extracellular] + 2-Oxoglutarate [extracellular] => h [cytosol] + 2-Oxoglutarate [cytosol]
- VMH AKGt2r: h [extracellular] + 2-Oxoglutarate [extracellular] => h [cytosol] + 2-Oxoglutarate [cytosol]
- VMH AKGt2rpp: h [periplasm] + 2-Oxoglutarate [periplasm] => h [cytosol] + 2-Oxoglutarate [cytosol]
